Site-specific gene expression profiling as a novel strategy for unravelling keloid disease pathobiology
Site-specific gene expression profiling as a novel strategy for unravelling keloid disease pathobiology. N. Jumper, et al. PLoS One. 2017;12(3):e0172955. PMC5336271, Fig 4

Venn diagram of keloid disease (KD) centre, margin and extralesional expression vs normal skin (NS), where A) refers to the epidermis and B) refers to the dermis. The red circle and text refer to the centre vs NS alone, the blue to margin vs NS and the green to extralesional keloid site alone vs NS. The black arrows and text refer to the enrichment results of where the expression of the indicated sites overlap. The orange arrow and text refers to the enrichment analysis of the indicated number of genes in common to all three keloid sites over NS. In both A) and B) enrichment analysis was performed with Ingenuity Pathway Analysis (IPA) and included canonical pathways, diseases & functions, networks and upstream regulators of interest. ANGPT2, angiopoietin 2; BCO1, beta-carotene oxygenase 1; BMP2, bone morphogenetic protein 2; BRD4, bromodomain containing 4; DAB2, Dab, mitogen-responsive phosphoprotein, homolog 2 (drosophila); EGF, epidermal growth factor; EIF3E, eukaryotic translation initiation factor 3 subunit E; EOMES, eomesodermin; FBN1, fibrillin 1; FLT3, fms related tyrosine kinase 3; GSTP1, glutathione s-transferase pi 1; HIF, hypoxia-inducible factor; HOXA13, homeobox A13; IFN, interferon; IGFBP, insulin-like growth factor binding protein; IL, interleukin; IRF, interferon regulatory factor; JAK, janus kinase; MAPK, mitogen-activated protein kinase; MYC, c-Myc; MYOCD, myocardin; NRG1, neuregulin-1; OCT4, octamer-binding transcription factor 4; ORMDL3, orosomucoid like 3; OSM, oncostatin M; PDGF, platelet-derived growth factor; PTEN, phosphatase and tensin homolog; PXR, pregnane X receptor; PRRX1, paired related homeobox 1RXR, retinoid X receptor; SERPINE1(PAI-1), serpin peptidase inhibitor. Clade E (plasminogen activator inhibitor 1); SMO, smoothened; SNAI1, snail family zinc finger 1; SOCS, suppressor of cytokine signalling; SPHK, sphingosine kinase; STAT, signal transducer and activator of transcription; STK11, serine/threonine kinase 11; TGF, transforming growth factor; TGM2, transglutaminase 2; TLE1, transducin like enhancer of split 1; TNF(R), tumour necrosis factor (receptor); TP53, tumour protein 53; TSPYL5, testis-specific protein Y encoded like 5; UR, upstream regulators; VEGF, vascular endothelial growth factor.

Candidate Homo sapiens genes, from OCR of the figure and alias matching: PRRX1, TLE1, MYC, DAB2, FBN1, VEGFA, EIF3E, EOMES, OSM, IGFBP4, STK11, NRG1, STAT3, TP53, SPHK1, TNF, TGM2, MAPK1, HOXA13, CTNNB1, BMP2, SMO, SNAI1, CNTF, BRD4, TSPYL5, PTEN, ORMDL3, IRF7, MAP3K14, SOCS1, FLT3, MAP3K8, ERBB2, SERPINE1, ANGPT1, MYOCD
